PdxR2 regulon
Leifsonia xyli subsp. xyli str. CTCB07, RegPrecise 3

Biological process: Pyridoxine biosynthesis
Effector: Pyridoxal-5-phosphate
Regulator family: GntR/MocR
Regulator locus tag: Lxx10730
Regulog: PdxR2 - Micrococcineae
Regulator type: Transcription factor
Size: 4 genes in 2 operons
Method: comparative genomics reconstruction; positions are relative to the first gene's start codon

Regulated operons:
Operon pdxR2-pdxK
  Site: TTTGGCCTATGCCAAA at -39 (score 5.5)
  pdxR2 (Lxx10730): Predicted transcriptional regulator of pyridoxine metabolism, GntR/MocR family
  pdxK (Lxx10710): Pyridoxal kinase (EC 2.7.1.35)
Operon pdxS-pdxT
  Site: TTTGGCATAGGCCAAA at -46 (score 5.5)
  pdxS (Lxx10720): Pyridoxine biosynthesis glutamine amidotransferase, synthase subunit (EC 2.4.2.-)
  pdxT (Lxx10740): Pyridoxine biosynthesis glutamine amidotransferase, glutaminase subunit (EC 2.4.2.-)
